Possible Homo sapiens genes, matched automatically to the figure's text: FLI1, NRP1, LRP1, VEGFA

Caption: Schematic illustration of the mechanisms impairing VEGF-A/VEGFR-2 angiogenic signal in SSc. Angiogenesis tightly depends on the balance of proangiogenic VEGF165 and antiangiogenic VEGF165b isoforms. In angiogenic conditions, VEGF165 predominates, whereas in SSc the balance shifts to favor the expression of the VEGF165b splice variant in different cell types, such as ECs, platelets, fibroblasts, and mononuclear inflammatory cells. In ECs, binding of VEGF165 to both VEGFR-2 and NRP1 coreceptor activates VEGFR-2 phosphorylation and multiple downstream signaling pathways that are necessary for angiogenesis. Moreover, uPAR interacts with VEGFR-2 and recruits LRP-1 to VEGFR-2, which induces internalization of VEGF165-bound VEGFR-2, a key step in the proangiogenic signal. In SSc, both a switch from proangiogenic VEGF165 to antiangiogenic VEGF165b, which is unable to bind NRP1, and concomitant NRP1 downregulation due to Fli1 transcription factor deficiency result in an insufficient tyrosine phosphorylation/activation of VEGFR-2 and incomplete or transient downstream signaling along with a differential intracellular trafficking of VEGFR-2 toward the degradative pathway, ultimately leading to impaired angiogenesis. In SSc ECs, MMP-12-mediated cleavage/inactivation of uPAR may further impair the VEGF-A/VEGFR-2 system. EC endothelial cell, Fli1 Friend leukemia integration 1, LRP-1 low-density lipoprotein receptor-related protein 1, MMP-12 matrix metalloproteinase-12, NRP1 neuropilin-1, SSC systemic sclerosis, uPAR urokinase-type plasminogen activator receptor, VEGF vascular endothelial growth factor, VEGFR vascular endothelial growth factor receptor
Paper: The crowded crossroad to angiogenesis in systemic sclerosis: where is the key to the problem?. Mirko Manetti, et al. Arthritis Res Ther. 2016;18:36. PMC4743122, Fig. 1
Pathway figure: Schematic illustration of the mechanisms impairing VEGF-A/VEGFR-2 angiogenic signal in SSc
